MNXR205596: reaction in the MetaNetX namespace

Reaction: 1-phosphatidyl-1D-myo-inositol 3,5-bisphosphate(5-) (MNXM1564051) + H(+) (MNXM1) + ADP (MNXM40333) = 1-phosphatidyl-1D-myo-inositol 5-phosphate(3-) (MNXM1564053) + ATP (MNXM3)
Mass and charge balanced.

The same reaction in each source database:
- VMH HMR_6588: ATP + 1-phosphatidyl-1D-myo-inositol 5-phosphate(3-) => h + ADP + 1-phosphatidyl-1D-myo-inositol 3,5-bisphosphate(5-)
- VMH PI5P3K: ATP + 1-phosphatidyl-1D-myo-inositol 5-phosphate(3-) => h + ADP + 1-phosphatidyl-1D-myo-inositol 3,5-bisphosphate(5-)
- VMH PI5P3Ker: ATP + 1-phosphatidyl-1D-myo-inositol 5-phosphate(3-) => ADP + h + 1-phosphatidyl-1D-myo-inositol 3,5-bisphosphate(5-)
- VMH RE2973N: ATP + 1-phosphatidyl-1D-myo-inositol 5-phosphate(3-) => h + ADP + 1-phosphatidyl-1D-myo-inositol 3,5-bisphosphate(5-)
